Regulation of polar auxin transport by protein and lipid kinases
Regulation of polar auxin transport by protein and lipid kinases. Laia Armengot, et al. J Exp Bot. ;67(14):4015-4037. PMC4968656, Figure 4

Schematic representation of the ‘classical’ cytokinin phosphorelay pathway from receptor to gene activation (right) and its ‘non-canonical’ role, independent of transcription but relying on AHKs and ARRs, in PIN1 trafficking during lateral root initiation (left). Dashed arrows represent direct phosphorylation events; arrows with chevron-shaped arrowhead represent trafficking pathways and arrows with triangle-shaped arrowhead represent signalling events; blunt-ended lines represent inhibition.

Possible Homo sapiens genes, matched automatically to the figure's text: TG, ARRB1, POLE, CLTA, PIN1, CLTC, GPSM2, CLTB
